Reaction: NADH (MNXM10) + H(+) (MNXM1) + 2-fluorobenzoic acid (MNXM5462) + O2 (MNXM735438) = 2-Fluorocyclohexadiene-cis,cis-1,2-diol-1-carboxylate (MNXM6704) + NAD(+) (MNXM8)
Mass and charge balanced.
Compounds:
- NADH (MNXM10; chebi:57945), C21H27N7O14P2, charge -2, SMILES NC(=O)C1=CN([C@@H]2O[C@H](COP(=O)([O-])OP(=O)([O-])OC[C@H]3O[C@@H](N4C=NC5=C4N=CN=C5N)[C@H](O)[C@@H]3O)[C@@H](O)[C@H]2O)C=CC1
- H(+) (MNXM1; mnx:PROTON), H, charge 1, SMILES [H+]
- 2-fluorobenzoic acid (MNXM5462; chebi:19577), C7H5FO2, charge 0, SMILES O=C(O)C1=CC=CC=C1F
- O2 (MNXM735438; chebi:15379), O2, charge 0, SMILES O=O
- 2-Fluorocyclohexadiene-cis,cis-1,2-diol-1-carboxylate (MNXM6704; chebi:80524), C7H7FO4, charge 0, SMILES O=C(O)[C@@]1(O)C=CC=C[C@@]1(O)F
- NAD(+) (MNXM8; chebi:57540), C21H26N7O14P2, charge -1, SMILES NC(=O)C1=CC=C[N+]([C@@H]2O[C@H](COP(=O)([O-])OP(=O)([O-])OC[C@H]3O[C@@H](N4C=NC5=C4N=CN=C5N)[C@H](O)[C@@H]3O)[C@@H](O)[C@H]2O)=C1

The same reaction in each source database:
- KEGG: 2-Fluorobenzoate + NADH + H+ + Oxygen <=> 2-Fluorocyclohexadiene-cis,cis-1,2-diol-1-carboxylate + NAD+
- ModelSEED: NADH + O2 + H+ + 2-Fluorobenzoate = NAD + 2-Fluorocyclohexadiene-cis,cis-1,2-diol-1-carboxylate

Names: 2-fluorobenzoate,NADH:oxygen oxidoreductase (1,2-hydroxylating); R08100; benzoate 1,2-dioxygenase
EC numbers: 1.14.12.10 (benzoate 1,2-dioxygenase)
Source identifiers: KEGG R08100, ModelSEED rxn07889
MetaNetX MNXR111679
